Organism: Ehrlichia ruminantium (strain Welgevonden)

Sub-pathway: glycine from L-serine
Step 1 of 1: Serine hydroxymethyltransferase, gene glyA (Erum6840), UniProt Q5HAJ7, EC 2.1.2.1
  (6R)-5,10-methylene-5,6,7,8-tetrahydrofolate + glycine + H2O = (6S)-5,6,7,8-tetrahydrofolate + L-serine [RHEA:15481]
  Cofactors: pyridoxal 5'-phosphate
  Location: Cytoplasm
  Function: Catalyzes the reversible interconversion of serine and glycine with tetrahydrofolate (THF) serving as the one-carbon carrier. This reaction serves as the major source of one-carbon groups required for the biosynthesis of purines, thymidylate, methionine, and other important biomolecules. Also exhibits THF-independent aldolase activity toward beta-hydroxyamino acids, producing glycine and aldehydes, via a retro-aldol mechanism.
  Evidence for the pathway: by sequence model

Pathway: glycine biosynthesis (amino-acid biosynthesis) in Ehrlichia ruminantium (strain Welgevonden).
